Reactions recorded in HMDB (Homo sapiens)

7,14-dihydroxy-6-methoxy-4,12-dimethyl-5-(3-methylbutanoyl)-10-oxo-2,9-dioxatricyclo[9.4.0.0³,⁸]pentadeca-1(11),3(8),4,6,12,14-hexaene-15-carbaldehyde = 6-{[15-formyl-14-hydroxy-6-methoxy-4,12-dimethyl-5-(3-methylbutanoyl)-10-oxo-2,9-dioxatricyclo[9.4.0.0³,⁸]pentadeca-1(11),3(8),4,6,12,14-hexaen-7-yl]oxy}-3,4,5-trihydroxyoxane-2-carboxylic acid
7,14-dihydroxy-15-(hydroxymethyl)-6-methoxy-4,12-dimethyl-5-(3-methylbut-2-enoyl)-2,9-dioxatricyclo[9.4.0.0³,⁸]pentadeca-1(11),3(8),4,6,12,14-hexaen-10-one = 3,4,5-trihydroxy-6-{[7-hydroxy-15-(hydroxymethyl)-6-methoxy-4,12-dimethyl-5-(3-methylbut-2-enoyl)-10-oxo-2,9-dioxatricyclo[9.4.0.0³,⁸]pentadeca-1(11),3(8),4,6,12,14-hexaen-14-yl]oxy}oxane-2-carboxylic acid
7,14-dihydroxy-15-(hydroxymethyl)-6-methoxy-4,12-dimethyl-5-(3-methylbut-2-enoyl)-2,9-dioxatricyclo[9.4.0.0³,⁸]pentadeca-1(11),3(8),4,6,12,14-hexaen-10-one = 3,4,5-trihydroxy-6-{[14-hydroxy-15-(hydroxymethyl)-6-methoxy-4,12-dimethyl-5-(3-methylbut-2-enoyl)-10-oxo-2,9-dioxatricyclo[9.4.0.0³,⁸]pentadeca-1(11),3(8),4,6,12,14-hexaen-7-yl]oxy}oxane-2-carboxylic acid
7,14-dihydroxy-15-(hydroxymethyl)-6-methoxy-4,12-dimethyl-5-(3-methylbut-2-enoyl)-2,9-dioxatricyclo[9.4.0.0³,⁸]pentadeca-1(11),3(8),4,6,12,14-hexaen-10-one = {[7,14-dihydroxy-6-methoxy-4,12-dimethyl-5-(3-methylbut-2-enoyl)-10-oxo-2,9-dioxatricyclo[9.4.0.0³,⁸]pentadeca-1(11),3(8),4,6,12,14-hexaen-15-yl]methoxy}sulfonic acid
7,14-dihydroxy-6-methoxy-4,12-dimethyl-5-(3-methylbut-2-enoyl)-10-oxo-2,9-dioxatricyclo[9.4.0.0³,⁸]pentadeca-1(11),3(8),4,6,12,14-hexaene-15-carboxylic acid = 2-({[7,14-dihydroxy-6-methoxy-4,12-dimethyl-5-(3-methylbut-2-enoyl)-10-oxo-2,9-dioxatricyclo[9.4.0.0³,⁸]pentadeca-1(11),3(8),4,6,12,14-hexaen-15-yl](hydroxy)methylidene}amino)acetic acid
7,14-dihydroxy-6-methoxy-4,12-dimethyl-5-(3-methylbut-2-enoyl)-10-oxo-2,9-dioxatricyclo[9.4.0.0³,⁸]pentadeca-1(11),3(8),4,6,12,14-hexaene-15-carboxylic acid = 14-[(6-carboxy-3,4,5-trihydroxyoxan-2-yl)oxy]-7-hydroxy-6-methoxy-4,12-dimethyl-5-(3-methylbut-2-enoyl)-10-oxo-2,9-dioxatricyclo[9.4.0.0³,⁸]pentadeca-1(11),3(8),4,6,12,14-hexaene-15-carboxylic acid
7,14-dihydroxy-6-methoxy-4,12-dimethyl-5-(3-methylbut-2-enoyl)-10-oxo-2,9-dioxatricyclo[9.4.0.0³,⁸]pentadeca-1(11),3(8),4,6,12,14-hexaene-15-carboxylic acid = 7-[(6-carboxy-3,4,5-trihydroxyoxan-2-yl)oxy]-14-hydroxy-6-methoxy-4,12-dimethyl-5-(3-methylbut-2-enoyl)-10-oxo-2,9-dioxatricyclo[9.4.0.0³,⁸]pentadeca-1(11),3(8),4,6,12,14-hexaene-15-carboxylic acid
7,14-dihydroxy-6-methoxy-4,12-dimethyl-5-(3-methylbut-2-enoyl)-10-oxo-2,9-dioxatricyclo[9.4.0.0³,⁸]pentadeca-1(11),3(8),4,6,12,14-hexaene-15-carboxylic acid = 6-[7,14-dihydroxy-6-methoxy-4,12-dimethyl-5-(3-methylbut-2-enoyl)-10-oxo-2,9-dioxatricyclo[9.4.0.0³,⁸]pentadeca-1(11),3(8),4,6,12,14-hexaene-15-carbonyloxy]-3,4,5-trihydroxyoxane-2-carboxylic acid
7,13,14-trihydroxy-6-methoxy-4,12-dimethyl-5-(3-methylbut-2-enoyl)-10-oxo-2,9-dioxatricyclo[9.4.0.0³,⁸]pentadeca-1(15),3(8),4,6,11,13-hexaene-15-carbaldehyde = 6-{[15-formyl-7,14-dihydroxy-6-methoxy-4,12-dimethyl-5-(3-methylbut-2-enoyl)-10-oxo-2,9-dioxatricyclo[9.4.0.0³,⁸]pentadeca-1(15),3(8),4,6,11,13-hexaen-13-yl]oxy}-3,4,5-trihydroxyoxane-2-carboxylic acid
7,13,14-trihydroxy-6-methoxy-4,12-dimethyl-5-(3-methylbut-2-enoyl)-10-oxo-2,9-dioxatricyclo[9.4.0.0³,⁸]pentadeca-1(15),3(8),4,6,11,13-hexaene-15-carbaldehyde = 6-{[15-formyl-7,13-dihydroxy-6-methoxy-4,12-dimethyl-5-(3-methylbut-2-enoyl)-10-oxo-2,9-dioxatricyclo[9.4.0.0³,⁸]pentadeca-1(15),3(8),4,6,11,13-hexaen-14-yl]oxy}-3,4,5-trihydroxyoxane-2-carboxylic acid
7,13,14-trihydroxy-6-methoxy-4,12-dimethyl-5-(3-methylbut-2-enoyl)-10-oxo-2,9-dioxatricyclo[9.4.0.0³,⁸]pentadeca-1(15),3(8),4,6,11,13-hexaene-15-carbaldehyde = 6-{[15-formyl-13,14-dihydroxy-6-methoxy-4,12-dimethyl-5-(3-methylbut-2-enoyl)-10-oxo-2,9-dioxatricyclo[9.4.0.0³,⁸]pentadeca-1(15),3(8),4,6,11,13-hexaen-7-yl]oxy}-3,4,5-trihydroxyoxane-2-carboxylic acid
7,14-dihydroxy-4-(hydroxymethyl)-6-methoxy-12-methyl-5-(3-methylbut-2-enoyl)-10-oxo-2,9-dioxatricyclo[9.4.0.0³,⁸]pentadeca-1(11),3(8),4,6,12,14-hexaene-15-carbaldehyde = 6-{[15-formyl-7-hydroxy-4-(hydroxymethyl)-6-methoxy-12-methyl-5-(3-methylbut-2-enoyl)-10-oxo-2,9-dioxatricyclo[9.4.0.0³,⁸]pentadeca-1(11),3(8),4,6,12,14-hexaen-14-yl]oxy}-3,4,5-trihydroxyoxane-2-carboxylic acid
7,14-dihydroxy-4-(hydroxymethyl)-6-methoxy-12-methyl-5-(3-methylbut-2-enoyl)-10-oxo-2,9-dioxatricyclo[9.4.0.0³,⁸]pentadeca-1(11),3(8),4,6,12,14-hexaene-15-carbaldehyde = 6-{[15-formyl-14-hydroxy-4-(hydroxymethyl)-6-methoxy-12-methyl-5-(3-methylbut-2-enoyl)-10-oxo-2,9-dioxatricyclo[9.4.0.0³,⁸]pentadeca-1(11),3(8),4,6,12,14-hexaen-7-yl]oxy}-3,4,5-trihydroxyoxane-2-carboxylic acid
7,14-dihydroxy-4-(hydroxymethyl)-6-methoxy-12-methyl-5-(3-methylbut-2-enoyl)-10-oxo-2,9-dioxatricyclo[9.4.0.0³,⁸]pentadeca-1(11),3(8),4,6,12,14-hexaene-15-carbaldehyde = {[15-formyl-7,14-dihydroxy-6-methoxy-12-methyl-5-(3-methylbut-2-enoyl)-10-oxo-2,9-dioxatricyclo[9.4.0.0³,⁸]pentadeca-1(11),3(8),4,6,12,14-hexaen-4-yl]methoxy}sulfonic acid
7,14-dihydroxy-12-(hydroxymethyl)-6-methoxy-4-methyl-5-(3-methylbut-2-enoyl)-10-oxo-2,9-dioxatricyclo[9.4.0.0³,⁸]pentadeca-1(11),3(8),4,6,12,14-hexaene-15-carbaldehyde = 6-{[15-formyl-7-hydroxy-12-(hydroxymethyl)-6-methoxy-4-methyl-5-(3-methylbut-2-enoyl)-10-oxo-2,9-dioxatricyclo[9.4.0.0³,⁸]pentadeca-1(11),3(8),4,6,12,14-hexaen-14-yl]oxy}-3,4,5-trihydroxyoxane-2-carboxylic acid
7,14-dihydroxy-12-(hydroxymethyl)-6-methoxy-4-methyl-5-(3-methylbut-2-enoyl)-10-oxo-2,9-dioxatricyclo[9.4.0.0³,⁸]pentadeca-1(11),3(8),4,6,12,14-hexaene-15-carbaldehyde = 6-{[15-formyl-14-hydroxy-12-(hydroxymethyl)-6-methoxy-4-methyl-5-(3-methylbut-2-enoyl)-10-oxo-2,9-dioxatricyclo[9.4.0.0³,⁸]pentadeca-1(11),3(8),4,6,12,14-hexaen-7-yl]oxy}-3,4,5-trihydroxyoxane-2-carboxylic acid
7,14-dihydroxy-12-(hydroxymethyl)-6-methoxy-4-methyl-5-(3-methylbut-2-enoyl)-10-oxo-2,9-dioxatricyclo[9.4.0.0³,⁸]pentadeca-1(11),3(8),4,6,12,14-hexaene-15-carbaldehyde = {[15-formyl-7,14-dihydroxy-6-methoxy-4-methyl-5-(3-methylbut-2-enoyl)-10-oxo-2,9-dioxatricyclo[9.4.0.0³,⁸]pentadeca-1(11),3(8),4,6,12,14-hexaen-12-yl]methoxy}sulfonic acid
5-(3,3-dimethyloxirane-2-carbonyl)-7,14-dihydroxy-6-methoxy-4,12-dimethyl-10-oxo-2,9-dioxatricyclo[9.4.0.0³,⁸]pentadeca-1(11),3(8),4,6,12,14-hexaene-15-carbaldehyde = 6-{[5-(3,3-dimethyloxirane-2-carbonyl)-15-formyl-7-hydroxy-6-methoxy-4,12-dimethyl-10-oxo-2,9-dioxatricyclo[9.4.0.0³,⁸]pentadeca-1(11),3(8),4,6,12,14-hexaen-14-yl]oxy}-3,4,5-trihydroxyoxane-2-carboxylic acid
5-(3,3-dimethyloxirane-2-carbonyl)-7,14-dihydroxy-6-methoxy-4,12-dimethyl-10-oxo-2,9-dioxatricyclo[9.4.0.0³,⁸]pentadeca-1(11),3(8),4,6,12,14-hexaene-15-carbaldehyde = 6-{[5-(3,3-dimethyloxirane-2-carbonyl)-15-formyl-14-hydroxy-6-methoxy-4,12-dimethyl-10-oxo-2,9-dioxatricyclo[9.4.0.0³,⁸]pentadeca-1(11),3(8),4,6,12,14-hexaen-7-yl]oxy}-3,4,5-trihydroxyoxane-2-carboxylic acid
7,14-dihydroxy-6-methoxy-4,12-dimethyl-5-(3-methylbut-2-enoyl)-2,9-dioxatricyclo[9.4.0.0³,⁸]pentadeca-1(11),3(8),4,6,12,14-hexaen-10-one = 3,4,5-trihydroxy-6-{[7-hydroxy-6-methoxy-4,12-dimethyl-5-(3-methylbut-2-enoyl)-10-oxo-2,9-dioxatricyclo[9.4.0.0³,⁸]pentadeca-1(11),3(8),4,6,12,14-hexaen-14-yl]oxy}oxane-2-carboxylic acid
7,14-dihydroxy-6-methoxy-4,12-dimethyl-5-(3-methylbut-2-enoyl)-2,9-dioxatricyclo[9.4.0.0³,⁸]pentadeca-1(11),3(8),4,6,12,14-hexaen-10-one = 3,4,5-trihydroxy-6-{[14-hydroxy-6-methoxy-4,12-dimethyl-5-(3-methylbut-2-enoyl)-10-oxo-2,9-dioxatricyclo[9.4.0.0³,⁸]pentadeca-1(11),3(8),4,6,12,14-hexaen-7-yl]oxy}oxane-2-carboxylic acid
7,14-dihydroxy-6-methoxy-4,12-dimethyl-5-(3-methylbutanoyl)-10-oxo-2,9-dioxatricyclo[9.4.0.0³,⁸]pentadeca-1(11),3(8),4,6,12,14-hexaene-15-carboxylic acid = 2-({[7,14-dihydroxy-6-methoxy-4,12-dimethyl-5-(3-methylbutanoyl)-10-oxo-2,9-dioxatricyclo[9.4.0.0³,⁸]pentadeca-1(11),3(8),4,6,12,14-hexaen-15-yl](hydroxy)methylidene}amino)acetic acid
7,14-dihydroxy-6-methoxy-4,12-dimethyl-5-(3-methylbutanoyl)-10-oxo-2,9-dioxatricyclo[9.4.0.0³,⁸]pentadeca-1(11),3(8),4,6,12,14-hexaene-15-carboxylic acid = 14-[(6-carboxy-3,4,5-trihydroxyoxan-2-yl)oxy]-7-hydroxy-6-methoxy-4,12-dimethyl-5-(3-methylbutanoyl)-10-oxo-2,9-dioxatricyclo[9.4.0.0³,⁸]pentadeca-1(11),3(8),4,6,12,14-hexaene-15-carboxylic acid
7,14-dihydroxy-6-methoxy-4,12-dimethyl-5-(3-methylbutanoyl)-10-oxo-2,9-dioxatricyclo[9.4.0.0³,⁸]pentadeca-1(11),3(8),4,6,12,14-hexaene-15-carboxylic acid = 7-[(6-carboxy-3,4,5-trihydroxyoxan-2-yl)oxy]-14-hydroxy-6-methoxy-4,12-dimethyl-5-(3-methylbutanoyl)-10-oxo-2,9-dioxatricyclo[9.4.0.0³,⁸]pentadeca-1(11),3(8),4,6,12,14-hexaene-15-carboxylic acid
7,14-dihydroxy-6-methoxy-4,12-dimethyl-5-(3-methylbutanoyl)-10-oxo-2,9-dioxatricyclo[9.4.0.0³,⁸]pentadeca-1(11),3(8),4,6,12,14-hexaene-15-carboxylic acid = 6-[7,14-dihydroxy-6-methoxy-4,12-dimethyl-5-(3-methylbutanoyl)-10-oxo-2,9-dioxatricyclo[9.4.0.0³,⁸]pentadeca-1(11),3(8),4,6,12,14-hexaene-15-carbonyloxy]-3,4,5-trihydroxyoxane-2-carboxylic acid
7,14-dihydroxy-6-methoxy-4,12-dimethyl-5-(3-methylbutanoyl)-2,9-dioxatricyclo[9.4.0.0³,⁸]pentadeca-1(11),3(8),4,6,12,14-hexaen-10-one = 3,4,5-trihydroxy-6-{[7-hydroxy-6-methoxy-4,12-dimethyl-5-(3-methylbutanoyl)-10-oxo-2,9-dioxatricyclo[9.4.0.0³,⁸]pentadeca-1(11),3(8),4,6,12,14-hexaen-14-yl]oxy}oxane-2-carboxylic acid
7,14-dihydroxy-6-methoxy-4,12-dimethyl-5-(3-methylbutanoyl)-2,9-dioxatricyclo[9.4.0.0³,⁸]pentadeca-1(11),3(8),4,6,12,14-hexaen-10-one = 3,4,5-trihydroxy-6-{[14-hydroxy-6-methoxy-4,12-dimethyl-5-(3-methylbutanoyl)-10-oxo-2,9-dioxatricyclo[9.4.0.0³,⁸]pentadeca-1(11),3(8),4,6,12,14-hexaen-7-yl]oxy}oxane-2-carboxylic acid
7,14-dihydroxy-15-(hydroxymethyl)-6-methoxy-4,12-dimethyl-5-(3-methylbutanoyl)-2,9-dioxatricyclo[9.4.0.0³,⁸]pentadeca-1(11),3(8),4,6,12,14-hexaen-10-one = 3,4,5-trihydroxy-6-{[7-hydroxy-15-(hydroxymethyl)-6-methoxy-4,12-dimethyl-5-(3-methylbutanoyl)-10-oxo-2,9-dioxatricyclo[9.4.0.0³,⁸]pentadeca-1(11),3(8),4,6,12,14-hexaen-14-yl]oxy}oxane-2-carboxylic acid
7,14-dihydroxy-15-(hydroxymethyl)-6-methoxy-4,12-dimethyl-5-(3-methylbutanoyl)-2,9-dioxatricyclo[9.4.0.0³,⁸]pentadeca-1(11),3(8),4,6,12,14-hexaen-10-one = 3,4,5-trihydroxy-6-{[14-hydroxy-15-(hydroxymethyl)-6-methoxy-4,12-dimethyl-5-(3-methylbutanoyl)-10-oxo-2,9-dioxatricyclo[9.4.0.0³,⁸]pentadeca-1(11),3(8),4,6,12,14-hexaen-7-yl]oxy}oxane-2-carboxylic acid
7,14-dihydroxy-15-(hydroxymethyl)-6-methoxy-4,12-dimethyl-5-(3-methylbutanoyl)-2,9-dioxatricyclo[9.4.0.0³,⁸]pentadeca-1(11),3(8),4,6,12,14-hexaen-10-one = {[7,14-dihydroxy-6-methoxy-4,12-dimethyl-5-(3-methylbutanoyl)-10-oxo-2,9-dioxatricyclo[9.4.0.0³,⁸]pentadeca-1(11),3(8),4,6,12,14-hexaen-15-yl]methoxy}sulfonic acid
7,13,14-trihydroxy-6-methoxy-4,12-dimethyl-5-(3-methylbut-2-enoyl)-10-oxo-2,9-dioxatricyclo[9.4.0.0³,⁸]pentadeca-1(11),3(8),4,6,12,14-hexaene-15-carboxylic acid = 2-({hydroxy[7,13,14-trihydroxy-6-methoxy-4,12-dimethyl-5-(3-methylbut-2-enoyl)-10-oxo-2,9-dioxatricyclo[9.4.0.0³,⁸]pentadeca-1(11),3(8),4,6,12,14-hexaen-15-yl]methylidene}amino)acetic acid
7,13,14-trihydroxy-6-methoxy-4,12-dimethyl-5-(3-methylbut-2-enoyl)-10-oxo-2,9-dioxatricyclo[9.4.0.0³,⁸]pentadeca-1(11),3(8),4,6,12,14-hexaene-15-carboxylic acid = 13-[(6-carboxy-3,4,5-trihydroxyoxan-2-yl)oxy]-7,14-dihydroxy-6-methoxy-4,12-dimethyl-5-(3-methylbut-2-enoyl)-10-oxo-2,9-dioxatricyclo[9.4.0.0³,⁸]pentadeca-1(11),3(8),4,6,12,14-hexaene-15-carboxylic acid
7,13,14-trihydroxy-6-methoxy-4,12-dimethyl-5-(3-methylbut-2-enoyl)-10-oxo-2,9-dioxatricyclo[9.4.0.0³,⁸]pentadeca-1(11),3(8),4,6,12,14-hexaene-15-carboxylic acid = 14-[(6-carboxy-3,4,5-trihydroxyoxan-2-yl)oxy]-7,13-dihydroxy-6-methoxy-4,12-dimethyl-5-(3-methylbut-2-enoyl)-10-oxo-2,9-dioxatricyclo[9.4.0.0³,⁸]pentadeca-1(15),3(8),4,6,11,13-hexaene-15-carboxylic acid
7,13,14-trihydroxy-6-methoxy-4,12-dimethyl-5-(3-methylbut-2-enoyl)-10-oxo-2,9-dioxatricyclo[9.4.0.0³,⁸]pentadeca-1(11),3(8),4,6,12,14-hexaene-15-carboxylic acid = 7-[(6-carboxy-3,4,5-trihydroxyoxan-2-yl)oxy]-13,14-dihydroxy-6-methoxy-4,12-dimethyl-5-(3-methylbut-2-enoyl)-10-oxo-2,9-dioxatricyclo[9.4.0.0³,⁸]pentadeca-1(11),3(8),4,6,12,14-hexaene-15-carboxylic acid
7,13,14-trihydroxy-6-methoxy-4,12-dimethyl-5-(3-methylbut-2-enoyl)-10-oxo-2,9-dioxatricyclo[9.4.0.0³,⁸]pentadeca-1(11),3(8),4,6,12,14-hexaene-15-carboxylic acid = 3,4,5-trihydroxy-6-[7,13,14-trihydroxy-6-methoxy-4,12-dimethyl-5-(3-methylbut-2-enoyl)-10-oxo-2,9-dioxatricyclo[9.4.0.0³,⁸]pentadeca-1(11),3(8),4,6,12,14-hexaene-15-carbonyloxy]oxane-2-carboxylic acid
7,13,14-trihydroxy-6-methoxy-4,12-dimethyl-5-(3-methylbutanoyl)-10-oxo-2,9-dioxatricyclo[9.4.0.0³,⁸]pentadeca-1(15),3(8),4,6,11,13-hexaene-15-carbaldehyde = 6-{[15-formyl-7,14-dihydroxy-6-methoxy-4,12-dimethyl-5-(3-methylbutanoyl)-10-oxo-2,9-dioxatricyclo[9.4.0.0³,⁸]pentadeca-1(15),3(8),4,6,11,13-hexaen-13-yl]oxy}-3,4,5-trihydroxyoxane-2-carboxylic acid
7,13,14-trihydroxy-6-methoxy-4,12-dimethyl-5-(3-methylbutanoyl)-10-oxo-2,9-dioxatricyclo[9.4.0.0³,⁸]pentadeca-1(15),3(8),4,6,11,13-hexaene-15-carbaldehyde = 6-{[15-formyl-7,13-dihydroxy-6-methoxy-4,12-dimethyl-5-(3-methylbutanoyl)-10-oxo-2,9-dioxatricyclo[9.4.0.0³,⁸]pentadeca-1(15),3(8),4,6,11,13-hexaen-14-yl]oxy}-3,4,5-trihydroxyoxane-2-carboxylic acid
7,13,14-trihydroxy-6-methoxy-4,12-dimethyl-5-(3-methylbutanoyl)-10-oxo-2,9-dioxatricyclo[9.4.0.0³,⁸]pentadeca-1(15),3(8),4,6,11,13-hexaene-15-carbaldehyde = 6-{[15-formyl-13,14-dihydroxy-6-methoxy-4,12-dimethyl-5-(3-methylbutanoyl)-10-oxo-2,9-dioxatricyclo[9.4.0.0³,⁸]pentadeca-1(15),3(8),4,6,11,13-hexaen-7-yl]oxy}-3,4,5-trihydroxyoxane-2-carboxylic acid
7,13,14-trihydroxy-6-methoxy-4,12-dimethyl-5-(3-methylbut-2-enoyl)-2,9-dioxatricyclo[9.4.0.0³,⁸]pentadeca-1(15),3(8),4,6,11,13-hexaen-10-one = 6-{[7,14-dihydroxy-6-methoxy-4,12-dimethyl-5-(3-methylbut-2-enoyl)-10-oxo-2,9-dioxatricyclo[9.4.0.0³,⁸]pentadeca-1(15),3(8),4,6,11,13-hexaen-13-yl]oxy}-3,4,5-trihydroxyoxane-2-carboxylic acid
7,13,14-trihydroxy-6-methoxy-4,12-dimethyl-5-(3-methylbut-2-enoyl)-2,9-dioxatricyclo[9.4.0.0³,⁸]pentadeca-1(15),3(8),4,6,11,13-hexaen-10-one = 6-{[7,13-dihydroxy-6-methoxy-4,12-dimethyl-5-(3-methylbut-2-enoyl)-10-oxo-2,9-dioxatricyclo[9.4.0.0³,⁸]pentadeca-1(15),3(8),4,6,11,13-hexaen-14-yl]oxy}-3,4,5-trihydroxyoxane-2-carboxylic acid
7,13,14-trihydroxy-6-methoxy-4,12-dimethyl-5-(3-methylbut-2-enoyl)-2,9-dioxatricyclo[9.4.0.0³,⁸]pentadeca-1(15),3(8),4,6,11,13-hexaen-10-one = 6-{[13,14-dihydroxy-6-methoxy-4,12-dimethyl-5-(3-methylbut-2-enoyl)-10-oxo-2,9-dioxatricyclo[9.4.0.0³,⁸]pentadeca-1(15),3(8),4,6,11,13-hexaen-7-yl]oxy}-3,4,5-trihydroxyoxane-2-carboxylic acid
7,13,14-trihydroxy-6-methoxy-4,12-dimethyl-5-(3-methylbutanoyl)-10-oxo-2,9-dioxatricyclo[9.4.0.0³,⁸]pentadeca-1(11),3(8),4,6,12,14-hexaene-15-carboxylic acid = 2-({hydroxy[7,13,14-trihydroxy-6-methoxy-4,12-dimethyl-5-(3-methylbutanoyl)-10-oxo-2,9-dioxatricyclo[9.4.0.0³,⁸]pentadeca-1(11),3(8),4,6,12,14-hexaen-15-yl]methylidene}amino)acetic acid
7,13,14-trihydroxy-6-methoxy-4,12-dimethyl-5-(3-methylbutanoyl)-10-oxo-2,9-dioxatricyclo[9.4.0.0³,⁸]pentadeca-1(11),3(8),4,6,12,14-hexaene-15-carboxylic acid = 13-[(6-carboxy-3,4,5-trihydroxyoxan-2-yl)oxy]-7,14-dihydroxy-6-methoxy-4,12-dimethyl-5-(3-methylbutanoyl)-10-oxo-2,9-dioxatricyclo[9.4.0.0³,⁸]pentadeca-1(11),3(8),4,6,12,14-hexaene-15-carboxylic acid
7,13,14-trihydroxy-6-methoxy-4,12-dimethyl-5-(3-methylbutanoyl)-10-oxo-2,9-dioxatricyclo[9.4.0.0³,⁸]pentadeca-1(11),3(8),4,6,12,14-hexaene-15-carboxylic acid = 14-[(6-carboxy-3,4,5-trihydroxyoxan-2-yl)oxy]-7,13-dihydroxy-6-methoxy-4,12-dimethyl-5-(3-methylbutanoyl)-10-oxo-2,9-dioxatricyclo[9.4.0.0³,⁸]pentadeca-1(15),3(8),4,6,11,13-hexaene-15-carboxylic acid
7,13,14-trihydroxy-6-methoxy-4,12-dimethyl-5-(3-methylbutanoyl)-10-oxo-2,9-dioxatricyclo[9.4.0.0³,⁸]pentadeca-1(11),3(8),4,6,12,14-hexaene-15-carboxylic acid = 7-[(6-carboxy-3,4,5-trihydroxyoxan-2-yl)oxy]-13,14-dihydroxy-6-methoxy-4,12-dimethyl-5-(3-methylbutanoyl)-10-oxo-2,9-dioxatricyclo[9.4.0.0³,⁸]pentadeca-1(11),3(8),4,6,12,14-hexaene-15-carboxylic acid
7,13,14-trihydroxy-6-methoxy-4,12-dimethyl-5-(3-methylbutanoyl)-10-oxo-2,9-dioxatricyclo[9.4.0.0³,⁸]pentadeca-1(11),3(8),4,6,12,14-hexaene-15-carboxylic acid = 3,4,5-trihydroxy-6-[7,13,14-trihydroxy-6-methoxy-4,12-dimethyl-5-(3-methylbutanoyl)-10-oxo-2,9-dioxatricyclo[9.4.0.0³,⁸]pentadeca-1(11),3(8),4,6,12,14-hexaene-15-carbonyloxy]oxane-2-carboxylic acid
7,13,14-trihydroxy-6-methoxy-4,12-dimethyl-5-(3-methylbutanoyl)-2,9-dioxatricyclo[9.4.0.0³,⁸]pentadeca-1(15),3(8),4,6,11,13-hexaen-10-one = 6-{[7,14-dihydroxy-6-methoxy-4,12-dimethyl-5-(3-methylbutanoyl)-10-oxo-2,9-dioxatricyclo[9.4.0.0³,⁸]pentadeca-1(15),3(8),4,6,11,13-hexaen-13-yl]oxy}-3,4,5-trihydroxyoxane-2-carboxylic acid
7,13,14-trihydroxy-6-methoxy-4,12-dimethyl-5-(3-methylbutanoyl)-2,9-dioxatricyclo[9.4.0.0³,⁸]pentadeca-1(15),3(8),4,6,11,13-hexaen-10-one = 6-{[7,13-dihydroxy-6-methoxy-4,12-dimethyl-5-(3-methylbutanoyl)-10-oxo-2,9-dioxatricyclo[9.4.0.0³,⁸]pentadeca-1(15),3(8),4,6,11,13-hexaen-14-yl]oxy}-3,4,5-trihydroxyoxane-2-carboxylic acid
7,13,14-trihydroxy-6-methoxy-4,12-dimethyl-5-(3-methylbutanoyl)-2,9-dioxatricyclo[9.4.0.0³,⁸]pentadeca-1(15),3(8),4,6,11,13-hexaen-10-one = 6-{[13,14-dihydroxy-6-methoxy-4,12-dimethyl-5-(3-methylbutanoyl)-10-oxo-2,9-dioxatricyclo[9.4.0.0³,⁸]pentadeca-1(15),3(8),4,6,11,13-hexaen-7-yl]oxy}-3,4,5-trihydroxyoxane-2-carboxylic acid
7,14-dihydroxy-4-(hydroxymethyl)-6-methoxy-12-methyl-5-(3-methylbut-2-enoyl)-10-oxo-2,9-dioxatricyclo[9.4.0.0³,⁸]pentadeca-1(11),3(8),4,6,12,14-hexaene-15-carboxylic acid = 2-({[7,14-dihydroxy-4-(hydroxymethyl)-6-methoxy-12-methyl-5-(3-methylbut-2-enoyl)-10-oxo-2,9-dioxatricyclo[9.4.0.0³,⁸]pentadeca-1(11),3(8),4,6,12,14-hexaen-15-yl](hydroxy)methylidene}amino)acetic acid
7,14-dihydroxy-4-(hydroxymethyl)-6-methoxy-12-methyl-5-(3-methylbut-2-enoyl)-10-oxo-2,9-dioxatricyclo[9.4.0.0³,⁸]pentadeca-1(11),3(8),4,6,12,14-hexaene-15-carboxylic acid = 14-[(6-carboxy-3,4,5-trihydroxyoxan-2-yl)oxy]-7-hydroxy-4-(hydroxymethyl)-6-methoxy-12-methyl-5-(3-methylbut-2-enoyl)-10-oxo-2,9-dioxatricyclo[9.4.0.0³,⁸]pentadeca-1(11),3(8),4,6,12,14-hexaene-15-carboxylic acid
7,14-dihydroxy-4-(hydroxymethyl)-6-methoxy-12-methyl-5-(3-methylbut-2-enoyl)-10-oxo-2,9-dioxatricyclo[9.4.0.0³,⁸]pentadeca-1(11),3(8),4,6,12,14-hexaene-15-carboxylic acid = 7-[(6-carboxy-3,4,5-trihydroxyoxan-2-yl)oxy]-14-hydroxy-4-(hydroxymethyl)-6-methoxy-12-methyl-5-(3-methylbut-2-enoyl)-10-oxo-2,9-dioxatricyclo[9.4.0.0³,⁸]pentadeca-1(11),3(8),4,6,12,14-hexaene-15-carboxylic acid
7,14-dihydroxy-4-(hydroxymethyl)-6-methoxy-12-methyl-5-(3-methylbut-2-enoyl)-10-oxo-2,9-dioxatricyclo[9.4.0.0³,⁸]pentadeca-1(11),3(8),4,6,12,14-hexaene-15-carboxylic acid = 6-[7,14-dihydroxy-4-(hydroxymethyl)-6-methoxy-12-methyl-5-(3-methylbut-2-enoyl)-10-oxo-2,9-dioxatricyclo[9.4.0.0³,⁸]pentadeca-1(11),3(8),4,6,12,14-hexaene-15-carbonyloxy]-3,4,5-trihydroxyoxane-2-carboxylic acid
7,14-dihydroxy-4-(hydroxymethyl)-6-methoxy-12-methyl-5-(3-methylbut-2-enoyl)-10-oxo-2,9-dioxatricyclo[9.4.0.0³,⁸]pentadeca-1(11),3(8),4,6,12,14-hexaene-15-carboxylic acid = 7,14-dihydroxy-6-methoxy-12-methyl-5-(3-methylbut-2-enoyl)-10-oxo-4-[(sulfooxy)methyl]-2,9-dioxatricyclo[9.4.0.0³,⁸]pentadeca-1(11),3(8),4,6,12,14-hexaene-15-carboxylic acid
7,14-dihydroxy-4-(hydroxymethyl)-6-methoxy-12-methyl-5-(3-methylbutanoyl)-10-oxo-2,9-dioxatricyclo[9.4.0.0³,⁸]pentadeca-1(11),3(8),4,6,12,14-hexaene-15-carbaldehyde = 6-{[15-formyl-7-hydroxy-4-(hydroxymethyl)-6-methoxy-12-methyl-5-(3-methylbutanoyl)-10-oxo-2,9-dioxatricyclo[9.4.0.0³,⁸]pentadeca-1(11),3(8),4,6,12,14-hexaen-14-yl]oxy}-3,4,5-trihydroxyoxane-2-carboxylic acid
7,14-dihydroxy-4-(hydroxymethyl)-6-methoxy-12-methyl-5-(3-methylbutanoyl)-10-oxo-2,9-dioxatricyclo[9.4.0.0³,⁸]pentadeca-1(11),3(8),4,6,12,14-hexaene-15-carbaldehyde = 6-{[15-formyl-14-hydroxy-4-(hydroxymethyl)-6-methoxy-12-methyl-5-(3-methylbutanoyl)-10-oxo-2,9-dioxatricyclo[9.4.0.0³,⁸]pentadeca-1(11),3(8),4,6,12,14-hexaen-7-yl]oxy}-3,4,5-trihydroxyoxane-2-carboxylic acid
7,14-dihydroxy-4-(hydroxymethyl)-6-methoxy-12-methyl-5-(3-methylbutanoyl)-10-oxo-2,9-dioxatricyclo[9.4.0.0³,⁸]pentadeca-1(11),3(8),4,6,12,14-hexaene-15-carbaldehyde = {[15-formyl-7,14-dihydroxy-6-methoxy-12-methyl-5-(3-methylbutanoyl)-10-oxo-2,9-dioxatricyclo[9.4.0.0³,⁸]pentadeca-1(11),3(8),4,6,12,14-hexaen-4-yl]methoxy}sulfonic acid
7,14-dihydroxy-4-(hydroxymethyl)-6-methoxy-12-methyl-5-(3-methylbut-2-enoyl)-2,9-dioxatricyclo[9.4.0.0³,⁸]pentadeca-1(11),3(8),4,6,12,14-hexaen-10-one = 3,4,5-trihydroxy-6-{[7-hydroxy-4-(hydroxymethyl)-6-methoxy-12-methyl-5-(3-methylbut-2-enoyl)-10-oxo-2,9-dioxatricyclo[9.4.0.0³,⁸]pentadeca-1(11),3(8),4,6,12,14-hexaen-14-yl]oxy}oxane-2-carboxylic acid
7,14-dihydroxy-4-(hydroxymethyl)-6-methoxy-12-methyl-5-(3-methylbut-2-enoyl)-2,9-dioxatricyclo[9.4.0.0³,⁸]pentadeca-1(11),3(8),4,6,12,14-hexaen-10-one = 3,4,5-trihydroxy-6-{[14-hydroxy-4-(hydroxymethyl)-6-methoxy-12-methyl-5-(3-methylbut-2-enoyl)-10-oxo-2,9-dioxatricyclo[9.4.0.0³,⁸]pentadeca-1(11),3(8),4,6,12,14-hexaen-7-yl]oxy}oxane-2-carboxylic acid
7,14-dihydroxy-4-(hydroxymethyl)-6-methoxy-12-methyl-5-(3-methylbut-2-enoyl)-2,9-dioxatricyclo[9.4.0.0³,⁸]pentadeca-1(11),3(8),4,6,12,14-hexaen-10-one = {[7,14-dihydroxy-6-methoxy-12-methyl-5-(3-methylbut-2-enoyl)-10-oxo-2,9-dioxatricyclo[9.4.0.0³,⁸]pentadeca-1(11),3(8),4,6,12,14-hexaen-4-yl]methoxy}sulfonic acid